All-trans retinoic acid promotes neural lineage entry by pluripotent embryonic stem cells via multiple pathways
All-trans retinoic acid promotes neural lineage entry by pluripotent embryonic stem cells via multiple pathways. Jianfeng Lu, et al. BMC Cell Biol. 2009;10:57-57. PMC2728515, F6

A. Interaction between RA and the ERK pathway during promoted neural specification. FGF receptor tyrosine kinase inhibitor SU5402 and MEK1/2 inhibitors PD184352 and PD0325901, respectively suppresses neural differentiation of ESCs. In RA-treated cultures, PD184352, PD0325901 and RARα-selective antagonist Ro 41-5253 could inhibit the neural specification of ESCs, while SU5402 shows weak neural inhibition effect. RA probably enhances ERK phosphorylation via MEK1/2 or its upstream but not in a manner that is dependent on FGF signaling, and activated ERK1/2 mediates phosphorylation of the MAPK sites of Smad1 (pSmad1MAPK), which inhibits the inhibitory function of the bone morphogenetic proteins (BMPs)-Smad1 pathway on neural differentiation. Blockade of RA signaling might affect the activation of the upstream of ERK1/2, which leads to failure of neural specification of ESCs even with the stimulation of FGF signaling. B. Possible roles of Wnt signaling in RA-promoted neural differentiation. RA promotes neural specification probably by up-regulating Sfrp2, which inhibits the Wnt-β-catenin anti-neural pathway. Upon adding LiCl or CHIR99021, which stimulates the β-catenin signaling and/or BMP signaling through inhibition of GSK3, the suppression effects on neural specification of β-catenin pathway can be passed down even with the stimuli of RA. RA also may promote neural differentiation by up-regulating RAR, which may decrease β-catenin/LEF/TCF mediated transactivation. There exists a possibility that RA may suppress the inhibition effects on neural differentiation of Wnt-β-catenin pathway by sequestration of β-catenin. pSmad1GSK3 indicates phosphorylation of the GSK3 sites of Smad1.

Automatic matches of the figure's words to Mus musculus gene names (unchecked): Sfrp2, su, ras, Ctnnb1, Pd
